# KDM1A
Organism: Homo sapiens

Complexes listed under this subunit:
1. CHD1, KDM1A [PDB; PDB:5afw]
2. KDM1A, RCOR3 [PDB; PDB:4czz]
3. KPNA4, KDM1A [PDB; PDB:7jjl]
4. KDM1A x2 [PDB; PDB:6e1f, PDB:5it3]
5. KDM1A, INSM1, RCOR1 [PDB; PDB:3zms]
6. KDM1A, RCOR1, V9H1G0 [PDB; PDB:8uni, PDB:8uom]
7. ZEB2-KDM1A complex: ZEB2, KDM1A [CORUM; PMID 28069602]
8. AOF2-AR complex: KDM1A, AR [CORUM, Compleat; PMID 16079795]
9. KDM1A, SNAI1, RCOR1 [PDB; PDB:8f59, PDB:2y48, PDB:8box, PDB:8fdv, PDB:8fj7]
10. LSD1-CoREST complex: KDM1A x2, RCOR1 [CORUM, Compleat, PDB; PMID 16885027; PDB:8f2z, PDB:5l3f, PDB:9f0a, PDB:8gj6, PDB:3zmu, PDB:8fsk, PDB:5l3d, PDB:8fqj]